Organism: Mus musculus
Source: CORUM 5.0

Subunits:
- Prkar1b
- Zfp57

Complex: Kap1-Zfp57 complex